IMP biosynthesis via de novo pathway in Acinetobacter baumannii (strain SDF)

Class: Purine metabolism

Sub-pathway: 5-amino-1-(5-phospho-D-ribosyl)imidazole from N(2)-formyl-N(1)-(5-phospho-D-ribosyl)glycinamide
Step 2 of 2: Phosphoribosylformylglycinamidine cyclo-ligase, gene purM (ABSDF0894), UniProt B0VT70, EC 6.3.3.1
  2-formamido-N(1)-(5-O-phospho-beta-D-ribosyl)acetamidine + ATP = 5-amino-1-(5-phospho-beta-D-ribosyl)imidazole + ADP + phosphate + H(+) [RHEA:23032]
  Location: Cytoplasm
  Evidence for the pathway: by sequence model

Sub-pathway: 5-amino-1-(5-phospho-D-ribosyl)imidazole-4-carboxamide from 5-amino-1-(5-phospho-D-ribosyl)imidazole-4-carboxylate
Step 1 of 2: Phosphoribosylaminoimidazole-succinocarboxamide synthase, gene purC (ABSDF3608), UniProt B0VPX5, EC 6.3.2.6
  5-amino-1-(5-phospho-D-ribosyl)imidazole-4-carboxylate + L-aspartate + ATP = (2S)-2-[5-amino-1-(5-phospho-beta-D-ribosyl)imidazole-4-carboxamido]succinate + ADP + phosphate + 2 H(+) [RHEA:22628]
  Evidence for the pathway: by sequence model
